Automatic matches of the figure's words to Homo sapiens gene names (unchecked): DCD, MAPK14, MAPK11, MAPK13, MAPK12, JAK1, JAK2, JAK3, TYK2, CASP1, CASP2, CASP8, CASP9, CASP14, CASP12, CASP3, CASP4, CASP5, CASP6, CASP7, CASP10, NFKB1, NFKB2, REL, RELA, RELB, FBXO32, FOXO6, FOXO1, FOXO3, FOXO4, PPARGC1A, PIK3CA, PIK3CG, PIK3R3, PIK3R4, PIK3CB, PIK3CD, PIK3R5, PIK3R6, MTOR, IGF1R, SMAD1, SMAD2, SMAD5, SMAD6, SMAD9, SMAD3, SMAD4, SMAD7

Caption: Molecular signalling involved in muscle wasting during cancer cachexia. Inflammatory mediators, such as pro‐inflammatory cytokines (interleukin‐1 and tumour necrosis factor‐α) and myostatin, and proteolysis‐inducing factor (PIF), derived from the tumour and/or immune cells, activate intracellular signals. Cytokines and PIF, through nuclear factor‐kappa B (NF‐κB), activate forkhead box O (FOXO) leading to increased transcription of ubiquitin ligase genes—Atrogin 1 and muscle RING finger‐containing protein 1 (MURF1)—that promote muscle protein degradation. The activation of p38 and Janus kinase/mitogen‐activated protein kinase (JAK/MAPK) cascades by PIF, cytokines and myostatin, leads to apoptosis mediated by caspases. Myostatin can also activate protein degradation through FOXOs. Additionally, myostatin may decrease protein synthesis, inhibiting protein kinase B (AKT) through SMAD. Insulin‐like growth factor‐1 (IGF‐1) is decreased during muscle wasting, suppressing the IGF‐1 pathway (dashed lines) and therefore inhibiting protein synthesis. Peroxisome proliferator‐activated receptor‐γ co‐activator 1α (PGC1α) increases uncoupling protein (UCP) expression, leading to mitochondrial dysfunction. The consumption of high levels of amino acids, such as glutamine, by the tumour increases protein breakdown in skeletal muscle, contributing to cancer cachexia. PIFR, PIF receptor; ACTRIIB, activin receptor type IIB; IGF1R, insulin‐like growth factor‐1 receptor; PI3K, phosphatidylinositol 3‐kinase; mTOR, mammalian target of rapamycin; UPR, ubiquitin‐mediated proteasome degradation; REE, resting energy expenditure
Paper: Cancer cachexia and its pathophysiology: links with sarcopenia, anorexia and asthenia. Sara Peixoto da Silva, et al. J Cachexia Sarcopenia Muscle. 2020 Jun;11(3):619-635. PMC7296264, F1
Pathway figure: Molecular signalling involved in muscle wasting during cancer cachexia
